Organism: Homo sapiens
Source: UniProt family, family

Members (15):
BLMH, CTSB, CTSC, CTSF, CTSH, CTSK, CTSL, CTSL3P, CTSO, CTSS, CTSV, CTSW, CTSZ, TINAG, TINAGL1

Category: Peptidase C1